Pathway figure: Schematic illustration of the intervened network with Gegen Qinlian Decoction (GQD) based on ingenuity pathway analysis (IPA)
Paper: Gegen Qinlian Decoction Coordinately Regulates PPARγ and PPARα to Improve Glucose and Lipid Homeostasis in Diabetic Rats and Insulin Resistance 3T3-L1 Adipocytes. Jun Tu, et al. Front Pharmacol. 2020;11:811. PMC7300300, F3
Candidate Homo sapiens genes, from OCR of the figure and alias matching: ADIPOQ, SLC2A4, GAPDH, ACACA, ACADM, GFPT1, ACACB, SREBF1, PPARA, PPARG, THRSP, PPARGC1A, LPL, ACOX1, ACADL

Caption: The schematic illustration of the intervened network with Gegen Qinlian Decoction (GQD) based on ingenuity pathway analysis (IPA). The disease-function pathway analysis with gene regulation network was shown in (A); These significant expression changes of genes 518 involving in synthesis of lipid and the oxidation of fatty acid were shown in (B, C) and .
